Organism: Homo sapiens

Regulation collected from pathway and interaction resources:
1. Signalling regulators without a cited paper, each inhibits [this gene product]: BAMBI, IGSF1 [KEGG]
2. Signalling regulators without a cited paper, each acts on [this gene product]: CHEK1 [PhosphoSite, iPTMnet]
3. AR (Androgen receptor) regulates transcription of [this gene product] [HTRIdb; PMID 20610535]
4. E2F4 (Transcription factor E2F4) regulates transcription of [this gene product] [HTRIdb; PMID 17531812]
5. Phosphorylation at Thr212 by CHEK1 [PhosphoSite]
6. Phosphorylation at Thr213 by CHEK1 [PhosphoSite]
7. Binding partners, no direction known: DDX39B [HINT, HuRI, IntAct, Lit-BM-17; PMID 23299939, 33961781, 14667819, 30021884]; ERH [HINT, HuRI, IntAct; PMID 33961781, 25416956, 30021884]; PRMT1 [HINT, IntAct; PMID 19858291, 25284789, 33961781]; SNRPA [HINT, HuRI; PMID 35271311]

Intercellular roles and location: intracellular

Target: CHTOP
Identifier: Q9Y3Y2
Protein name: Chromatin target of PRMT1 protein